Text mining of the figure suggests these Homo sapiens genes: GRB2, MDM2, FOXO1

Caption: Cell signaling pathways are allosterically elicited by the activated receptor tyrosine kinase (RTK). The illustration includes the two major signaling pathways, Ras-RAF-MEK-ERK and PI3K-AKT, for protein synthesis, cell proliferation, and cell survival, and the ubiquitin-proteasome pathway for allosteric regulation and signaling of protein degradation.
Paper: Principles of Allosteric Interactions in Cell Signaling. Ruth Nussinov, et al. J Am Chem Soc. 2014 Dec 24;136(51):17692-17701. PMC4291754, Figure 4
Pathway figure: Cell signaling pathways are allosterically elicited by the activated receptor tyrosine kinase (RTK)
